Organism: Escherichia coli K-12 MG1655
EC: 2.4.99.28
General function: regulation of cell shape
Specific function: Cell wall formation.

Reactions:
2 lipid II(A) => Undecaprenyl diphosphate + Hydrogen ion + a peptidoglycan dimer (meso-diaminopimelate containing)

Metabolites:
Hydrogen ion; lipid II(A); Undecaprenyl diphosphate; Undecaprenyl-diphospho-N-acetylmuramoyl-(N-acetylglucosamine)-L-alanyl-D-glutaminyl-meso-2,6-diaminopimeloyl-D-alanyl-D-alanine

Gene Ontology:
Function: cell wall organization; Gram-negative-bacterium-type cell wall biogenesis; integral component of membrane; peptidoglycan biosynthetic process; peptidoglycan glycosyltransferase activity; peptidoglycan-based cell wall; plasma membrane; regulation of cell shape; transferase activity, transferring pentosyl groups

Protein: Monofunctional biosynthetic peptidoglycan transglycosylase (mtgA, b3208, UniProt P46022)